Organism: Homo sapiens
Source: UniProt keyword, keyword

Members (32):
- ALPL, AMBN, AMELX, AMELY, AMTN, ASPN, BGLAP, CNNM4, DMP1, DSPP, ECM1, ENAM, ENPP1, FAM20A, FAM20C, FAM83H, HTN1, HTN3, IBSP, ITGB1BP1, KLK4, MEPE, ODAM, OTOP1, PHEX, SPP1, SRGN, STATH, TFIP11, TMEM119, TUFT1, WDR72

Category: Biomineralization